CAMKK1
Organism: Homo sapiens
Modification: phosphorylation
Protein name: Calcium/calmodulin-dependent protein kinase kinase 1

Substrates and sites (the sources may list a subunit or partner of the modifying enzyme):
AKT1: Thr308 [HPRD, KEA, PhosphoSite, SIGNOR, phosphoELM; PMID 10226025, 10833263, 11278835, 11445557, 12149249, 14500673, 9368760, 9868760]
BRSK1: Thr189 [PhosphoSite, phosphoELM]; Thr205 [PhosphoSite]
CAMK1: Thr177 [HPRD, KEA, PhosphoSite, REACH, RLIMS-P, SIGNOR, dbPTM, phosphoELM; PMID 7641687, 8253780, 9822657, 15262966, 24835252]
CAMK1D: Ser122 [KEA; PMID 18669648]; Thr180 [HPRD, KEA, PhosphoSite, RLIMS-P, SIGNOR, dbPTM, phosphoELM; PMID 12935886, 18669648]
CAMK4: Ser12 [PhosphoSite]; Ser13 [PhosphoSite]; Thr200 [HPRD, KEA, PhosphoSite, RLIMS-P, SIGNOR, dbPTM, phosphoELM; PMID 15143065, 7615569, 8621423, 8702940, 9163534, 9822657, 15262966, 15769749, 19506079]
CREB1: Ser133 [HPRD, PhosphoSite, phosphoELM]
CREBBP: Ser302 [HPRD, phosphoELM]
EP300: Ser24 [phosphoELM]
HDAC4: Ser467 [HPRD, PhosphoSite, phosphoELM]; Ser632 [HPRD, PhosphoSite, phosphoELM]
HDAC5: Ser260 [HPRD, PhosphoSite, phosphoELM]; Ser499 [HPRD, PhosphoSite, phosphoELM]
PASK: Thr642 [KEA; PMID 17287469]
PRKAA1: Thr183 [KEA, PhosphoSite, SIGNOR; PMID 14511394, 14614828, 14985505, 15980064, 8910387, 21918180]; Thr198 [HPRD, KEA, PhosphoSite, phosphoELM; PMID 14511394, 14614828, 14985505, 15980064, 8910387]